Pathway figure: Pathway to protein phosphorylation and cysteine modification of sarcoplasmic reticulum Ca2+ handling proteins
Paper: Sarcoplasmic reticulum calcium mishandling: central tenet in heart failure?. Amanda L. Denniss, et al. Biophys Rev. 2020 Aug;12(4):865-878. PMC7429633, Fig. 2
Automatic matches of the figure's words to Homo sapiens gene names (unchecked): CP, RYR2, PLN

Caption: Pathway to protein phosphorylation and cysteine modification of sarcoplasmic reticulum Ca2+ handling proteins. a In response to an increased sympathetic drive, catecholamines bind to and alter structural conformation of G-protein (Gs) coupled β-AR on the sarcolemma. The resultant activation of adenyl cyclase (Ac) stimulates 3′-5′cyclic adenosine-monophosphate (cAMP) generation, activating PKA. PDE4 acts to modulate cAMP production. CaMKII is reported to be activated by a rise in cellular cAMP; however, the prevailing consensus supports a Ca2+-mediated mechanism. PKA and CaMKII target and phosphorylate Ca2+ handling proteins including the LTCC, RyR2 and phospholamban (PLN), depicted by blue circles. In healthy muscle, the ensuing increase in systolic SR Ca2+ release through RyR2 and SR Ca2+ uptake through SERCA2a (SERCA) during diastole drives a larger Ca2+ transient and enhances contractility. Only proteins involved in or modified by β-AR signalling are included in this figure, for simplicity. b The major sources of reactive oxygen species/reactive nitrogen species (ROS/RNS) in the heart are xanthine oxidase (XO), nitric oxide synthase (NOS), nicotinamide adenine dinucleotide phosphate oxidase (NADPH oxidase or NOX) and the mitochondria, all of which generate superoxide (O2.-), which can S-oxidize cysteine residues. NOS produce nitric oxide (NO), which in the presence of O2−, forms peroxynitrite (ONOO−); these processes can both S-nitrosylate cysteine residues and nitrate tyrosine residues. The major targets of ROS/RNS include the LTCC, NCX, RyR2, CaMKII, SERCA and PLN, depicted by red circles. For simplicity, and as there has been no role implicated in failing heart, the process of cysteine S-glutathionylation is not presented in this figure. In healthy muscle, the basal levels of tyrosine and cysteine modification (maintained by the opposing antioxidant system) have a potential ionotropic role to increase Ca2+ release under conditions of increased heart rate. Only proteins involved in or modified by ROS/RNS signalling are included in this figure, for simplicity
